Other fatty acid metabolism targets
Aberrant lipid metabolism as a therapeutic target in liver cancer. Evans D. Pope, et al. Expert Opin Ther Targets. 2019 Jun;23(6):473-483. PMC6594827, F2

Other fatty acid metabolism targets. Upregulation of CD147 activates the AKT-mTOR signaling pathway, leading to increased expression of SREBPlc. Increased SREBPlc levels increases FASN and ACC expression, thus causing tumor growth and metastasis. Upregulation of CD147 also decreases PPAR α, which downregulates CPTlA and ACOXl. Tumor growth and metastasis results from downregulation of CPTlA and ACOXl. Decreased AMPK activity leads to tumor growth and metastasis by directly upregulating SREBPlc, FASN, and/or ACC. Decreased AMPK activity also downregulates CPTlA and ACOXl, thus leading to tumor growth and metastasis. Decreased KLF4 1evels leads to decreased MGLL activity, thus causing tumor growth and metastasis.

Text mining of the figure suggests these Homo sapiens genes: FASN, MGLL, KLF4, ACOX1, CPT1A, PPARA, NDUFA13
